Molecular mechanisms of ferroptosis in brief
Ferroptosis in Cancer Treatment: Another Way to Rome. Yinan Wu, et al. Front Oncol. 2020;10:571127. PMC7546896, F1

Molecular mechanisms of ferroptosis in brief. There are four main pathways to induce ferroptosis. ➀ Iron metabolism; ➁ GSH/GPX4 pathway; ➂ GCH1/BH4 pathway; ➃ FSP1/CoQ10/NAD(P)H pathway.

Possible Homo sapiens genes, matched automatically to the figure's text: GPX4, GCH1
